Model for the Rok7B7 regulatory network
The ROK Family Regulator Rok7B7 Pleiotropically Affects Xylose Utilization, Carbon Catabolite Repression, and Antibiotic Production in Streptomyces coelicolor. Magdalena A. Świątek, et al. J Bacteriol. 2013 Mar;195(6):1236-1248. PMC3591991, F7

Model for the Rok7B7 regulatory network. Our data show that active Rok7B7 (indicated with an asterisk) activates actinorhodin (Act) production and development (as shown previously for its orthologue, Rep []), which explains the delayed development and Act production in the rok7B7 null mutant. Conversely, the production of the secondary metabolites Red, CDA, and siderophores is upregulated. Deletion of rok7B7 (presented in the model as “inactive Rok7B7”) results in enhanced expression of GlcP, Glk, and XylFGH as well as induction of CCR (including Glk-independent CCR). During glucose utilization, Glk is likely posttranslationally activated (shown as Glk*), resulting in CCR (). Solid lines, conversion or pathway; dotted lines, regulation (arrows represent activation, large dots indicate repression). We speculate that a metabolic derivative of xylose, such as xylose-5P, acts as a ligand for Rok7B7, thus activating the protein.

Automatic matches of the figure's words to Homo sapiens gene names (unchecked): GCK, MAP4K3, CDA, IK, DYRK3, SERPINA3, ACTG1, ACTG2, FHL5, ACOT7, ACTBL2, POTEKP, POTEM
